MNXR96435: Calcium efflux via ABC system

Reaction: Ca(2+) (MNXM128) [side 1] + H(+) (MNXM1) [side 2] + ADP (MNXM40333) [side 2] + phosphate (MNXM9) [side 2] = Ca(2+) (MNXM128) [side 2] + ATP (MNXM3) [side 2] + H2O (WATER) [side 2]
Mass and charge balanced. Transport between compartments.
Compounds:
- Ca(2+) (MNXM128; chebi:29108), Ca, charge 2, SMILES [Ca+2]
- H(+) (MNXM1; mnx:PROTON), H, charge 1, SMILES [H+]
- ADP (MNXM40333; chebi:456216), C10H12N5O10P2, charge -3, SMILES NC1=NC=NC2=C1N=CN2[C@@H]1O[C@H](COP(=O)([O-])OP(=O)([O-])[O-])[C@@H](O)[C@H]1O
- phosphate (MNXM9; chebi:43474), HO4P, charge -2, SMILES [H]OP(=O)([O-])[O-]
- ATP (MNXM3; chebi:30616), C10H12N5O13P3, charge -4, SMILES NC1=NC=NC2=C1N=CN2[C@@H]1O[C@H](COP(=O)([O-])OP(=O)([O-])OP(=O)([O-])[O-])[C@@H](O)[C@H]1O
- H2O (WATER; mnx:WATER), H2O, charge 0, SMILES [H]O[H]
EC numbers: 3.6.3; 3.6.3.-; 3.6.3.8 (Transferred entry: 7.2.2.10); 7.2.2.10 (P-type Ca(2+) transporter); 7.2.2.h

The same reaction in each source database:
- BiGG CA2abc1 (Calcium efflux via ABC system): ADP C10H12N5O10P2 [cytosol] + H+ [cytosol] + Phosphate [cytosol] + Calcium [extracellular] = ATP C10H12N5O13P3 [cytosol] + Calcium [cytosol] + H2O H2O [cytosol]
- BiGG CA2abc1pp (Calcium transport via ABC system (periplasm)): ADP C10H12N5O10P2 [cytosol] + H+ [cytosol] + Phosphate [cytosol] + Calcium [periplasm] = ATP C10H12N5O13P3 [cytosol] + Calcium [cytosol] + H2O H2O [cytosol]
- BiGG CAATPS_1 (Ca ATPase): ADP C10H12N5O10P2 [cytosol] + Phosphate [cytosol] + Calcium [extracellular] + H+ [extracellular] = ATP C10H12N5O13P3 [cytosol] + Calcium [cytosol] + H2O H2O [cytosol]
- MetaCyc TRANS-RXN-194: Ca2+ [inside] + ATP [inside] + H2O [inside] => Ca2+ [outside] + ADP [inside] + phosphate [inside] + H+ [inside]
- ModelSEED rxn05513 (TRANS-RXN-194.ce; ATP phosphohydrolase (Ca2+-transporting); ATPase; Ca(2+)-transporting ATPase; Ca-ATPase; Ca2+-ATPase; Ca2+-pumping ATPase; Ca2+-transporting ATPase; Calcium pump; Calcium-translocating P-type ATPase; TRANS-RXN-194.cr; TRANS-RXN-194.cv; calcium efflux via ABC system; calcium pump): H2O [inside] + ATP [inside] + Ca2+ [inside] = ADP [inside] + Phosphate [inside] + Ca2+ [outside] + H+ [inside]
- ModelSEED rxn27352 (TRANS-RXN-194.cr; ATP phosphohydrolase (Ca2+-transporting); ATPase; Ca(2+)-transporting ATPase; Ca-ATPase; Ca2+-ATPase; Ca2+-pumping ATPase; Ca2+-transporting ATPase; Calcium pump; Calcium-translocating P-type ATPase; TRANS-RXN-194.ce; TRANS-RXN-194.cv; calcium efflux via ABC system; calcium pump): H2O [inside] + ATP [inside] + Ca2+ [inside] = ADP [inside] + Phosphate [inside] + Ca2+ [outside] + H+ [inside]
- ModelSEED rxn27353 (TRANS-RXN-194.cv; ATP phosphohydrolase (Ca2+-transporting); ATPase; Ca(2+)-transporting ATPase; Ca-ATPase; Ca2+-ATPase; Ca2+-pumping ATPase; Ca2+-transporting ATPase; Calcium pump; Calcium-translocating P-type ATPase; TRANS-RXN-194.ce; TRANS-RXN-194.cr; calcium efflux via ABC system; calcium pump): H2O [inside] + ATP [inside] + Ca2+ [inside] = ADP [inside] + Phosphate [inside] + Ca2+ [outside] + H+ [inside]
- ModelSEED rxn27614 (3.6.3.8-RXN.ce; TRANS-RXN-191.cr; TRANS-RXN-192.cg): H2O [inside] + ATP [inside] + Ca2+ [inside] = ADP [inside] + Phosphate [inside] + Ca2+ [outside] + H+ [outside]
- ModelSEED rxn27615 (Calcium-translocating P-type ATPase; 3.6.3.8-RXN.cg; ATP phosphohydrolase (Ca2+-transporting); ATPase; Ca(2+)-transporting ATPase; Ca-ATPase; Ca2+-ATPase; Ca2+-pumping ATPase; Ca2+-transporting ATPase; Calcium pump; TRANS-RXN-194.ce; TRANS-RXN-194.cr; TRANS-RXN-194.cv; calcium efflux via ABC system; calcium pump): H2O [inside] + ATP [inside] + Ca2+ [inside] = ADP [inside] + Phosphate [inside] + Ca2+ [outside] + H+ [inside]
- ModelSEED rxn29073 (TRANS-RXN-191.cr; 3.6.3.8-RXN.ce; TRANS-RXN-192.cg): H2O [inside] + ATP [inside] + Ca2+ [inside] = ADP [inside] + Phosphate [inside] + Ca2+ [outside] + H+ [outside]
- ModelSEED rxn29074 (TRANS-RXN-192.cg; 3.6.3.8-RXN.ce; TRANS-RXN-191.cr): H2O [inside] + ATP [inside] + Ca2+ [inside] = ADP [inside] + Phosphate [inside] + Ca2+ [outside] + H+ [outside]
- ModelSEED rxn35678 (sarco(endo)plasmic reticulum Ca2+-ATPase; 3.6.3.8-RXN.cr; ATP phosphohydrolase (Ca2+-transporting); ATPase; Ca(2+)-transporting ATPase; Ca-ATPase; Ca2+-ATPase; Ca2+-pumping ATPase; Ca2+-transporting ATPase; Calcium pump; Calcium-translocating P-type ATPase; TRANS-RXN-194.ce; TRANS-RXN-194.cr; TRANS-RXN-194.cv; calcium efflux via ABC system; calcium pump): H2O [inside] + ATP [inside] + Ca2+ [inside] = ADP [inside] + Phosphate [inside] + Ca2+ [outside] + H+ [inside]
- VMH CAATPS: Water [cytosol] + ATP [cytosol] + calcium(2+) [cytosol] => ADP [cytosol] + hydrogenphosphate [cytosol] + h [extracellular] + calcium(2+) [extracellular]
